Pathway figure: Pathways of ceramides synthesis
Paper: Mechanisms underlying the cardiometabolic protective effect of walnut consumption in obese people: A cross-over, randomized, double-blind, controlled inpatient physiology study. Dario Tuccinardi, et al. Diabetes Obes Metab. ;21(9):2086-2095. PMC6684390, F2

Caption: Pathways of ceramides synthesis. The schematic diagram depicts the pathways of ceramide metabolism. Cellular ceramide can be produced via several pathways: (1) by a de novo biosynthesis from precursor palmitate which is metabolized to dihydroceramides prior to formation of ceramides; (2) through the sphyngomyelin hydrolysis pathway; (3) through the “salvage pathway” consisting in the breakdown of more complex sphingolipids; ceramides are degraded by ceramidase leading to the production of sphingosine. The arrows indicate the increasing/decreasing (arrow up/arrow down) response to walnut consumption
